Organism: Homo sapiens
Source: CORUM
Cell line: HEK293 cells, HeLa cells
Purification: far western blotting
Reference: PMID 10022920

Subunits (2):
- ASAP1 (ArfGAP with SH3 domain, ankyrin repeat and PH domain 1): Arf-GAP with SH3 domain, ANK repeat and PH domain-containing protein 1
- SRC (SRC proto-oncogene, non-receptor tyrosine kinase): Proto-oncogene tyrosine-protein kinase Src

Complex: ASAP1-SRC complex
PAP (=ASAP) functions as a substrate and downstream target for the protein tyrosine kinases PYK2 and SRC. A stable complex formation between PAPalpha (=ASAP1) and SRC in lysates from HEK293 cells was demonstrated (PMID: 10022920).
Synonyms: PAPalpha-SRC complex
Functions: protein tyrosine kinase activity; protein tyrosine kinase binding
Drugs: The clinically approved drugs both, dasatinib and bosutinib, are Src/Abl kinase inhibitor drugs and induce anti-inflammatory macrophages by inhibiting the salt-inducible kinases (PMID: 24692691; 25351958). Dasatinib potently inhibits the proliferation of many Triple-negative breast cancer (TNBC) cell lines. Bosutinib reduced the efficacy of Dasatinib in triple-negative breast cancer cell lines (PMID: 24692691).
